Data on one enzyme class from the literature (BRENDA)
Reaction: Geissoschizine + NADP+ = 4,21-didehydrogeissoschizine + NADPH
Reaction and mechanism in Catharanthus roseus: geissoschizine + NADP+ = 4,21-didehydrogeissoschizine + NADPH (removal of 21alpha-hydrogen takes place from the less hindered site) [Pfitzner A.; Stöckigt 1982]
Natural substrates and products in Catharanthus roseus: geissoschizine + NADP+ -> 4,21-dehydrogeissoschizine + NADPH (involved in interconversion of heteroyohimbine alkaloids, the enzyme channels geissoschizine by a side reaction into the main pathway) [Pfitzner A.; Stöckigt 1982]
Substrates and products in Catharanthus roseus: geissoschizine + NADP+ -> 4,21-dehydrogeissoschizine + NADPH (structurally related indole alkaloids are not dehydrogenated) [Pfitzner A.; Stöckigt 1982]
Cofactors in Catharanthus roseus: NADP+ (NAD+, FAD or FMN cannot act as cofactors) [Pfitzner A.; Stöckigt 1982]
KM in Catharanthus roseus: 0.000077 mM for NADP+ [Pfitzner A.; Stöckigt 1982]; 0.083 mM for Geissoschizine [Pfitzner A.; Stöckigt 1982]
Specific activity in Catharanthus roseus: 0.000168 µmol/min/mg [Pfitzner A.; Stöckigt 1982]
Source tissue in Catharanthus roseus: cell suspension culture [Pfitzner A.; Stöckigt 1982]
pH optimum in Catharanthus roseus: 7.6 [Pfitzner A.; Stöckigt 1982]
pH range in Catharanthus roseus: 5-8.5 [Pfitzner A.; Stöckigt 1982]
Temperature optimum in Catharanthus roseus: 30 °C (assay at) [Pfitzner A.; Stöckigt 1982]
Storage in Catharanthus roseus: 0°C, 14 days [Pfitzner A.; Stöckigt 1982]
Purification in Catharanthus roseus: partial [Pfitzner A.; Stöckigt 1982]

Enzyme: EC 1.3.1.36: geissoschizine dehydrogenase.
Class: Oxidoreductases > Acting on the CH-CH group of donors > With NAD+ or NADP+ as acceptor
Synonyms: dehydrogenase, geissoschizine
KEGG pathways: Biosynthesis of secondary metabolites; Indole alkaloid biosynthesis
MetaCyc pathways: ajmaline and sarpagine biosynthesis; strychnine biosynthesis; vindoline, vindorosine and vinblastine biosynthesis
Protein in Catharanthus roseus: studied in [Pfitzner A.; Stöckigt 1982]

References:
[Pfitzner A.; Stöckigt 1982] Pfitzner A.; Stöckigt, J. Partial purification and characterization of geissoschizzine dehydrogenase from suspension cultures of Catharanthus roseus (1982), Phytochemistry, 21, 1585-1588.